sulfolactate degradation II

Organisms with evidence: Roseovarius nubinhibens ISM
Source: MetaCyc
The source copy stores no step order; order and directions below are inferred from shared metabolites.

Reaction steps:
1. 3-sulfolactate + an oxidized unknown electron carrier => 3-sulfopyruvate + a reduced unknown electron carrier (EC 1.1.1.-; RXN-11738)
   enzyme: sulfolactate dehydrogenase [Roseovarius nubinhibens], encoded by slcD (A3SN06); cofactors: FMN
2. H+ + 3-sulfopyruvate => sulfoacetaldehyde + CO2 (EC 4.1.1.79; R231-RXN)
   enzyme: sulfopyruvate decarboxylase [Roseovarius nubinhibens], encoded by comE (A3SN10) + comD (A3SN11)
   enzyme: sulfopyruvate decarboxylase [Methanosarcina acetivorans], encoded by comDE (MA_3298); cofactors: thiamine diphosphate
   enzyme: sulfopyruvate decarboxylase [Methanocaldococcus jannaschii], encoded by comD (MJ0255.1) + comE (MJ0256); cofactors: thiamine diphosphate
3. sulfoacetaldehyde + phosphate => H+ + acetyl phosphate + sulfite (EC 2.3.3.15; RXN-2364)
   enzyme: sulfoacetaldehyde acetyltransferase, gene not recorded (protein sulfoacetaldehyde acetyltransferase subunit); cofactors: thiamine diphosphate, Mg2+
   enzyme: sulfoacetaldehyde acetyltransferase, gene not recorded (protein sulfoacetaldehyde acetyltransferase subunit)
   enzyme: sulfoacetaldehyde acetyltransferase [Castellaniella denitrificans], encoded by xsc (Q84H44); cofactors: Mg2+, thiamine diphosphate
   enzyme: sulfoacetaldehyde acetyltransferase [Roseovarius nubinhibens], encoded by xsc (ISM_10690)
   enzyme: sulfoacetaldehyde acetyltransferase [Desulfonispora thiosulfatigenes], encoded by xsc (Q93PS3); located in cytosol
   enzyme: sulfoacetaldehyde acetyltransferase [Paracoccus denitrificans], encoded by xsc
   enzyme: sulfoacetaldehyde acetyltransferase [Rhodococcus opacus], encoded by xsc; located in cytosol
4. acetyl phosphate + coenzyme A <=> phosphate + acetyl-CoA (EC 2.3.1.8; PHOSACETYLTRANS-RXN)
   enzyme: phosphotransacetylase [Lactobacillus sanfranciscensis], encoded by pta (Q9F1X6)
   enzyme: phosphotransacetylase [Clostridium acetobutylicum], encoded by pta (CA_C1742); activated by K+, ammonium; inhibited by Na+
   enzyme: phosphate acetyltransferase [Escherichia coli], encoded by pta (b2297); activated by phosphoenolpyruvate, pyruvate; inhibited by NADH (noncompetitive), pyruvate, NADPH (noncompetitive), phosphoenolpyruvate, ATP (noncompetitive), ADP (noncompetitive); located in cytosol
   enzyme: phosphotransacetylase, gene not recorded; cofactors: K+; inhibited by phosphate, Na+, sulfate, arsenate
   enzyme: phosphate acetyltransferase [Mycoplasma pneumoniae], encoded by pta (MPN_428); located in cytosol
   enzyme: phosphotransacetylase, gene not recorded
   enzyme: phosphate acetyltransferase [Paracoccus denitrificans], encoded by pta (P39197)
   enzyme: phosphate acetyltransferase, gene not recorded
   enzyme: phosphate acetyltransferase [Roseovarius nubinhibens], encoded by pta (A3SR26)
   enzyme: phosphate acetyltransferase [Escherichia coli], encoded by eutD (b2458); activated by pyruvate; located in cytosol
   enzyme: phosphate acetyltransferase [Chlamydomonas reinhardtii], encoded by PAT2 (A8IZZ9); located in chloroplast
   enzyme: phosphate acetyltransferase [Thermotoga maritima], encoded by pta (TM_1130); activated by Mg2+, ammonium chloride; inhibited by ammonium sulfate; located in cytosol
   enzyme: phosphate acetyltransferase [Salmonella enterica], encoded by pduL (STM2047)
   enzyme: phosphate acetyltransferase [Clostridium kluyveri], encoded by pta (A5N801)
   enzyme: phosphate acetyltransferase [Methanosarcina thermophila], encoded by pta; located in plasma membrane

Genes (9): slcD, comE, comD, comDE, xsc, pta, eutD, PAT2, pduL

Identifier: PWY-6637
Synonyms: sulfolactate degradation II,3-sulfolactate degradation II
Pathway class: Sulfolactate Degradation
Part of: superpathway of sulfolactate degradation
Expected taxonomic range: Bacteria
References: PMID 16341843, 16302849, 19581363, 20007648, 20150239, 15758220

Summary:
Organosulfonate compounds are found in the environment as both natural products and xenobiotics. They are catabolized by microorganisms that utilize the carbon and sulfur moieties. Aliphatic C3 sulfonates are widespread natural products found in the environment and are derived from microbial, plant and animal sources. The bacterial catabolism of C3 sulfonates such as (RS)-3-sulfolactate (racemic sulfolactate), 3-sulfopyruvate, and L-cysteate has been studied. The work has focused on the catabolism of the carbon moiety, the fate of the sulfonate group, and the transport systems necessary for organosulfonates to cross the cell membrane. Bioinformatics analyses have shown a diversity in pathways of sulfonate degradation in bacteria from both marine and terrestrial environments (in [PMID 20007648] and reviewed in [PMID 16341843]).

To date, three desulfonation pathways have been proposed for the degradation of (RS)-3-sulfolactate including:

(1) sulfolactate degradation I: direct desulfonation of (2R)-3-sulfolactate by the enzyme R-sulfolactate sulfo-lyase, encoded by the suyA and suyB genes. (2S)-3-sulfolactate is isomerized to (2R)-3-sulfolactate via 3-sulfopyruvate by two dehydrogenases of opposite stereochemistry, encoded by slcC and comC.

(2) sulfolactate degradation II: oxidation of (RS)-3-sulfolactate to 3-sulfopyruvate by sulfolactate dehydrogenase (slcD), followed by decarboxylation of sulfopyruvate to sulfoacetaldehyde by the sulfopyruvate decarboxylase encoded by the comD and comE genes, desulfonation to acetyl phosphate by xsc, and conversion of acetyl phosphate to acetyl-CoA.

(3) sulfolactate degradation III: oxidation of (RS)-3-sulfolactate to 3-sulfopyruvate by sulfolactate dehydrogenase (slcD), transamination of 3-sulfopyruvate to L-cysteate, and desulfonation of L-cysteate to pyruvate by the product of the cuyA gene.

In all of these pathways the hydrogen sulfite or sulfite produced by the desulfonation reaction is proposed to be transported through the cell membrane and oxidized to sulfate by a periplasmic enzyme, possibly the product of genes sorAB in some organisms [PMID 19581363, 20150239, 16341843].

In each of these pathways a different enzymatic desulfonation mechanism is used. In sulfolactate degradation I desulfonation occurs via (2R)-3-sulfolactate by EC 4.4.1.24, sulfolactate sulfo-lyase (see 3-sulfolactate sulfo-lyase from Paracoccus pantotrophus NKNCYSA and R-sulfolactate sulfo-lyase from Chromohalobacter salexigens DSM 3043 for examples [PMID 15758220].

In sulfolactate degradation II desulfonation occurs via sulfoacetaldehyde by EC 2.3.3.15, sulfoacetaldehyde acetyltransferase. See sulfoacetaldehyde acetyltransferase, encoded by the xsc gene in Roseovarius nubinhibens ISM for example [PMID 19581363, 20150239].

In sulfolactate degradation III desulfonation occurs via L-cysteate by EC 4.4.1.25, (S)-cysteate sulfo-lyase. See L-cysteate sulfo-lyase from Ruegeria pomeroyi DSS-3 and L-cysteate sulfo-lyase from Roseovarius nubinhibens ISM for examples [PMID 19581363, 16302849].
